# probable major facilitator superfamily (MFS) transporter probable MFS transporter (PA4654)

Organism: Pseudomonas aeruginosa PAO1
Location: Cytoplasmic Membrane
General function: transmembrane transport

## Gene Ontology
Component: integral component of membrane
Process: transmembrane transport